G00011 + 4 H2O <=> G00012 + 4 D-Mannose
KEGG reaction R05982

[Equation]
G00011 + 4 H2O <=> G00012 + 4 D-Mannose

[Pathways]
- N-Glycan biosynthesis
- Various types of N-glycan biosynthesis
- Metabolic pathways

[Modules]
- M00073
- N-glycan precursor trimming
- M00074
- N-glycan biosynthesis, high-mannose type

[Orthologs]
- mannosyl-oligosaccharide alpha-1,2-mannosidase (MAN1A_C, MNS1_2, K01230): human MAN1A2, MAN1B1, MAN1A1, MAN1C1; budding yeast MNL2; Arabidopsis MNS1, MNS2
